# BirA regulon

Organism: Pelodictyon luteolum DSM 273
Source: RegPrecise 3
Regulator type: Transcription factor
Regulation mode: repressor
Size: 9 genes in 1 operons
Method: comparative genomics reconstruction; positions are relative to the first gene's start codon

Regulated operons:
- birA-bioB-bioF-bioG-bioC-bioD-bioA-lcfA-SSF53335. Site: TTGTCAAC-(16)-GTTGACAA at -55 (score 9.4). Genes: birA (Plut_2071): Biotin-protein ligase (EC 6.3.4.15) / Biotin operon repressor; bioB (Plut_2070): Biotin synthase (EC 2.8.1.6); bioF (Plut_2069): 8-amino-7-oxononanoate synthase (EC 2.3.1.47); bioG (Plut_2068): Biotin synthesis protein bioG; bioC (Plut_2067): Biotin synthesis protein bioC; bioD (Plut_2066): Dethiobiotin synthetase (EC 6.3.3.3); bioA (Plut_2065): Adenosylmethionine-8-amino-7-oxononanoate aminotransferase (EC 2.6.1.62); lcfA (Plut_2064): Long-chain-fatty-acid--CoA ligase (EC 6.2.1.3); SSF53335 (Plut_2063): hypothetical S-adenosyl-L-methionine-dependent methyltransferas.

Biological process: Biotin biosynthesis
Effector: Biotin
Regulator family: BirA
Regulator locus tag: Plut_2071
Regulog: BirA - Chlorobiales
